# ABRACL
Organism: Homo sapiens
Identifier: Q9P1F3
Protein name: Costars family protein ABRACL

Regulation collected from pathway and interaction resources:
FOXP3 (Forkhead box protein P3) regulates transcription of ABRACL [HTRIdb; PMID 20554955]
hsa-miR-145 targets the mRNA of ABRACL [miRTarBase; PMID 33728339]

Intercellular roles and location: intracellular